Camk1g (MGI:MGI:2388073)
GO-CAM causal activity model. Organism: Mus musculus.

Annotated activities:
- Camk1g has calcium/calmodulin-dependent protein kinase activity [direct assay: PMID 12637513]
Other statements:
- Camk1g (located in endomembrane system) [direct assay: PMID 12637513]
- Camk1g (located in plasma membrane) [direct assay: PMID 12637513]
- Camk1g (part of calcium- and calmodulin-dependent protein kinase complex) [direct assay: PMID 12637513]